MNXR163868: galactosylgalactosylxylosylprotein 3-beta-glucuronosyltransferase

Reaction: Glucuronylated core 1 glycans (linear) (MNXM1096733) + UDP (MNXM1102130) = UDP-D-glucuronate (MNXM1104892) + Thomsen-Friedenreich antigen (MNXM730675)
Not balanced or not checked.
EC numbers: 2.4.1.135 (galactosylgalactosylxylosylprotein 3-beta-glucuronosyltransferase)

The same reaction in each source database:
- KEGG R12482: UDP-D-glucuronate + Thomsen-Friedenreich antigen <=> UDP + Glucuronylated core 1 glycans (linear)
